Organism: Escherichia coli K-12 MG1655
EC: 5.1.3.15

Pathways
Glycolysis / Gluconeogenesis (ec00010); Metabolic pathways (eco01100); Microbial metabolism in diverse environments (ec01120)

Metabolites
Alpha-D-glucose 6-phosphate; beta-D-Glucose 6-phosphate; Glucose 6-phosphate

Protein: conserved protein (yeaD, b1780, UniProt P39173)